Equation: (2S)-3-sulfopropanediol = hydroxyacetone + sulfite + H(+)
Left side:
- (2S)-3-sulfopropanediol [(2S)-3-sulfopropanediol(1−)]: CHEBI:176527; formula C3H7O5S, charge -1; SMILES O=S(=O)([O-])C[C@@H](O)CO
Right side:
- hydroxyacetone: CHEBI:27957; formula C3H6O2, charge 0; SMILES CC(=O)CO
- sulfite: CHEBI:17359; formula O3S, charge -2; SMILES O=S([O-])[O-]
- H(+) [hydron]: CHEBI:15378; formula H, charge 1; SMILES [H+]
Reaction SMILES (left to right): O=S(=O)([O-])C[C@@H](O)CO>>CC(=O)CO.O=S([O-])[O-].[H+]
Status: approved, chemically balanced.

Enzymes curated in Swiss-Prot (1 proteins, 1 organisms):
- Bilophila wadsworthia (strain 3_1_6): hpsG (E5Y7I4; physiological direction left-to-right; experimental; PMID:32571930)

Literature: PMID:32571930

Enzyme classification: EC 4.4.1.41, (2S)-3-sulfopropanediol sulfolyase
Cross-references: MetaCyc RXN-22108; KEGG R12764
Rhea entry RHEA:68604.
